# UDP-N-acetyl-D-glucosamine + di-trans,poly-cis-Undecaprenyl phosphate <=> N-Acetyl-alpha-D-glucosaminyl-diphospho-ditrans,octacis-undecaprenol + UMP
KEGG reaction R12859

[Equation]
UDP-N-acetyl-D-glucosamine + di-trans,poly-cis-Undecaprenyl phosphate <=> N-Acetyl-alpha-D-glucosaminyl-diphospho-ditrans,octacis-undecaprenol + UMP

[Compounds]
- UMP (C00105, C9H13N2O9P)
- di-trans,poly-cis-Undecaprenyl phosphate (C17556, C55H91O4P)

[Pathways]
- Teichoic acid biosynthesis (map00552)

[Enzymes]
- UDP-N-acetylglucosamine---undecaprenyl-phosphate N-acetylglucosaminephosphotransferase (EC 2.7.8.33)

[Orthologs]
- UDP-GlcNAc:undecaprenyl-phosphate/decaprenyl-phosphate GlcNAc-1-phosphate transferase (wecA, tagO, K02851): E. coli rfe

[Comment]
- Same as: R08856
